Schematic of fMLP signaling in neutrophils at 36 hpi, a key upregulated pathway in coho salmon during louse infestation
Local inflammation at the salmon louse (Lepeophtheirus salmonis) attachment site contributes to copepodid rejection in coho salmon (Oncorhynchus kisutch). Lene Sveen, et al. Cell Tissue Res. 2025 Jun 4;401(2). PMC12325551, F12

A schematic of fMLP signaling in neutrophils at 36 hpi, a key upregulated pathway in coho salmon during louse infestation. Pathway components were color-coded based on the magnitude of change, with red indicating upregulation from control to 12 hpi and 12 hpi to 36 hpi in coho salmon samples, while green denotes downregulation across the same time points. Additionally, blue and orange indicate z-scores, with blue representing inhibition (z-score < 2) and orange indicating activation (z-score > 2). Gray signifies cases where no activity prediction can be made, while white represents a z-score close to zero. The figure was generated using QIAGEN Ingenuity Pathway Analysis

Candidate Homo sapiens genes, from OCR of the figure and alias matching: CDC42, WAS, RAF1, RAC1, NCF1, ELK1
